Reaction: 1-(9Z)-octadecenoyl-2-hexadecanoyl-sn-glycero-3-phosphate + ACP = 1-Acyl-sn-glycerol 3-phosphate + O-(S-hexadecanoylpantetheine-4'-phosphoryl)-L-serine residue
Not balanced or not checked.
Compounds:
- 1-(9Z)-octadecenoyl-2-hexadecanoyl-sn-glycero-3-phosphate (MNXM66662; chebi:74551), C37H69O8P, charge -2, SMILES CCCCCCCC/C=C\CCCCCCCC(=O)OC[C@H](COP(=O)([O-])[O-])OC(=O)CCCCCCCCCCCCCCC
- ACP (MNXM740696; seedM:cpd11493)
- 1-Acyl-sn-glycerol 3-phosphate (MNXM728511; seedM:cpd00517), C4H6O7P*, charge -2, SMILES [*]C(=O)OC[C@@H](O)COP(=O)([O-])[O-]
- O-(S-hexadecanoylpantetheine-4'-phosphoryl)-L-serine residue (MNXM728537; chebi:78483), C30H55N3O9PS*2, charge -1, SMILES [*]N[C@@H](COP(=O)([O-])OCC(C)(C)[C@@H](O)C(=O)NCCC(=O)NCCSC(=O)CCCCCCCCCCCCCCC)C([*])=O

The same reaction in each source database:
- ModelSEED: H+ + 1-Acyl-sn-glycerol 3-phosphate + Palmitoyl-ACP = ACP + 1-(9Z-octadecenoyl)-2-hexadecanoyl-sn-glycero-3-phosphate

Names: RXNQT-4388.c; 1-acylglycerol-3-phosphate O-acyltransferase
EC numbers: 2.3.1.51 (1-acylglycerol-3-phosphate O-acyltransferase)
Source identifiers: ModelSEED rxn28973
MetaNetX MNXR178626
